# ExuR - Enterobacteriales

Organism: Enterobacteriales
Source: RegPrecise 3
Regulator type: Transcription factor
Regulation mode: repressor
Genomes: Yersinia pestis KIM (7 genes); Erwinia carotovora subsp. atroseptica SCRI1043 (4 genes); Klebsiella pneumoniae subsp. pneumoniae MGH 78578 (8 genes); Citrobacter koseri ATCC BAA-895 (10 genes); Serratia proteamaculans 568 (9 genes); Enterobacter sp. 638 (9 genes); Edwardsiella tarda EIB202 (8 genes); Escherichia coli str. K-12 substr. MG1655 (5 genes)
Most common sites: AAATTGGTGTGATAACTTT, AAAGTTGTATGACAAGTTA, TAAGTGGTATAACAAATCC, AAAGTGGTATAACAAATAT, TAATTGGTGTGATAACTTT, AAAtctGTATGACAAgTTa

Regulated gene orthologs, most conserved first:
- uxaC (Uronate isomerase (EC 5.3.1.12)): 8 of 8 genomes (y3600, ECA0645, KPN_03520, CKO_04494, Spro_4321, Ent638_3546, ETAE_0436, b3092)
- exuR (D-galacturonate transcriptional repressor, GntR family): 8 of 8 genomes (y3602, ECA0643, KPN_03522, CKO_04496, Spro_4323, Ent638_3548, ETAE_0434, b3094)
- exuT (Hexuronate transporter): 8 of 8 genomes (y3601, ECA0644, KPN_03521, CKO_04495, Spro_4322, Ent638_3547, ETAE_0435, b3093)
- uxaA (Altronate hydrolase (EC 4.2.1.7)): 7 of 8 genomes (y3598, KPN_03519, CKO_04493, Spro_4320, Ent638_3545, ETAE_0438, b3091)
- uxuB (D-mannonate oxidoreductase (EC 1.1.1.57)): 6 of 8 genomes (y2903, KPN_02605, CKO_00608, Spro_3239, Ent638_2768, ETAE_2291)
- uxuA (Mannonate dehydratase (EC 4.2.1.8)): 6 of 8 genomes (y2902, KPN_02604, CKO_00609, Spro_3238, Ent638_2767, ETAE_2289)
- uxaB (Altronate oxidoreductase (EC 1.1.1.58)): 5 of 8 genomes (y3599, KPN_01640, CKO_01541, ETAE_0437, b1521)
- lfaR (putative transcriptional regulator, LacI family): 5 of 8 genomes (ECA1966, KPN_00854, CKO_02295, Spro_3600, Ent638_1314)
- lfaT (Putative MFS superfamily hexuronate transporter): 3 of 8 genomes (CKO_02296, Spro_3599, Ent638_1313)
- lfaA (Alpha-glucosidase (EC 3.2.1.20)): 3 of 8 genomes (CKO_02297, Spro_3598, Ent638_1312)
- gntP (Fructuronate transporter GntP): 1 of 8 genomes (ETAE_1036)

Biological process: Galacturonate utilization
Effector: Galacturonate
Regulator family: GntR/Others
